# probable short chain dehydrogenase (PA0117)

Organism: Pseudomonas aeruginosa PAO1
Location: Cytoplasmic
General function: metabolic process
Specific function: oxidoreductase activity

## Gene Ontology
Function: oxidoreductase activity
Process: metabolic process